A lipid-related gene of Macaca mulatta (LIPID MAPS Proteome Database).

Similarity: Contains ENTH (epsin N-terminal homology) domain.
GO function: 1-phosphatidylinositol binding (IEA)
GO process: axonogenesis (IEA); cargo loading into vesicle (IEA); cell proliferation (IEA); clathrin coat assembly (IEA); clathrin-mediated endocytosis (IEA); dendrite morphogenesis (IEA); endosomal transport (IEA); hemopoiesis (IEA); iron ion homeostasis (IEA); iron ion import into cell (IEA); negative regulation of gene expression (IEA); negative regulation of metalloendopeptidase activity involved in amyloid precursor protein catabolic process (IEA); negative regulation of receptor-mediated endocytosis (IEA); positive regulation of aspartic-type endopeptidase activity involved in amyloid precursor protein catabolic process (IEA); positive regulation of beta-amyloid formation (IEA); positive regulation of neuron death (IEA); positive regulation of transcription, DNA-templated (IEA); receptor internalization (IEA); regulation of protein localization (IEA); synaptic vesicle maturation (IEA)
GO component: AP-2 adaptor complex (IEA); neurofibrillary tangle (IEA); neuronal cell body (IEA); nucleus (IEA); perinuclear region of cytoplasm (IEA)
Domains: AP180 N-terminal homology (ANTH) domain; ENTH_VHS; Epsin-like_N; Phosphoinositide-binding clathrin adaptor, domain 2

This is PICALM, phosphatidylinositol binding clathrin assembly protein (Macaca mulatta).